# TXK (TXK tyrosine kinase)

Organism: Homo sapiens
Source: PhosphoSitePlus kinase-substrate dataset
Notation: residue and position, then seven residues on each side, with modifiable residues in lower case

Substrates (1):
- TXK (TXK tyrosine kinase): Y420 RYVLDDEyVSSFGAK in PK_Tyr_Ser-Thr (in vitro); Y91 KIQVKALyDFLPREP in SH3_1 (in vitro)
